Vamp2: innate immunity interactions
Curated in InnateDB. Organism: Mus musculus.

Complex of 291 interactors (physical association; G3bp1 rna, Mug1 rna, Sepsecs rna, Kif24 rna, Rtn3 rna, Tmem210 rna, Bpifb5 rna, Bcas1 rna, Mamld1 rna, 4933411K16Rik rna, Mfge8 rna, Tead3 rna, Cope rna, P4htm rna, Dnttip1 rna, Rab11fip2 rna, Dnajc10 rna, Src rna, Fbxo28 rna, Fstl4 rna, Mrpl15 rna, Zc3h10 rna, Mob3b rna, Mt4 rna, Bdkrb1 rna, Hmox1 rna, 6030452D12Rik rna, Ubr3 rna, Ikbke rna, Ctnna1 rna, Dcaf7 rna, Kndc1 rna, Camk1g rna, Dcaf5 rna, Hira rna, Ranbp2 rna, Kpnb1 rna, Mink1 rna, BC025446 rna, 1700019G17Rik rna, Ddx17 rna, Taar9 rna, Pgf rna, Mapk8ip2 rna, Rps2 rna, Slc25a4 rna, Chid1 rna, Slc25a1 rna, Pycrl rna, Tmprss3 rna, Gm6460 rna, Draxin rna, Tnxb rna, Fus rna, Rangap1 rna, Stk17b rna, Gtpbp6 rna, Fgfr4 rna, Miox rna, 2310061C15Rik rna, Tnrc6c rna, Nlrc5 rna, Epn1 rna, Dlst rna, Neu1 rna, Asb13 rna, Rere rna, Luc7l2 rna, Srsf1 rna, Ccnc rna, Ebf4 rna, Chd4 rna, Mknk2 rna, Hadh rna, Scarf2 rna, 2310036O22Rik rna, Acsf2 rna, Cxcr4 rna, Ddi2 rna, Mtch2 rna, Zfp692 rna, Ifngr2 rna, March6 rna, Rundc3a rna, Snhg3 rna, Kpna2 rna, Sox15 rna, BC005537 rna, Hdac10 rna, Pcsk7 rna, Npm3 rna, Pfkl rna, Gabarap rna, Serpina10 rna, Ddx51 rna, Sdk2 rna, Csnk1g2 rna, Pi4ka rna, Rnf115 rna, Sumo3 rna, Gnpat rna, Masp2 rna, Tbrg4 rna, Vamp2 rna, Sdf2l1 rna, Alg9 rna, Cth rna, Parvg rna, Tssk5 rna, Sh3rf1 rna, Zranb2 rna, Sec24c rna, Recql5 rna, Psmd6 rna, Parl rna, Rsl24d1 rna, Rnf5 rna, Mdn1 rna, Rab4b rna, Rexo1 rna, Thumpd3 rna, Atp13a2 rna, Pou2af1 rna, Timm23 rna, Chd3 rna, Tmbim6 rna, Ifrd2 rna, Srsf5 rna, Gnas rna, Smg5 rna, Hnrnpab rna, Mal rna, Pex19 rna, Srpr rna, Rnf4 rna, Olfr1163 rna, Traf2 rna, Bap1 rna, Aspa rna, Shisa5 rna, Acaca rna, Ddx50 rna, Olfr684 rna, Rbx1 rna, Coq6 rna, Dtnb rna, Eif4g1 rna, Morc2a rna, Opn5 rna, Anapc2 rna, Lrrc33 rna, Rabggtb rna, Pdia6 rna, Tcf3 rna, Glt8d1 rna, Wdr61 rna, Inhbb rna, Adnp2 rna, Ilf3 rna, Ubp1 rna, Ranbp3 rna, R3hdm1 rna, Mcm7 rna, Xrn2 rna, Hiat1 rna, Mcm4 rna, Pa2g4 rna, P2rx4 rna, Dand5 rna, Slc29a1 rna, Elovl1 rna, Ccna2 rna, Rbm38 rna, Dtymk rna, Appbp2 rna, ORF61 rna, Mef2d rna, Mkrn1 rna, Tkt rna, Ddx49 rna, Dgkz rna, Amy1 rna, Nat10 rna, Ankzf1 rna, Cabin1 rna, Ptp4a2 rna, Lactb2 rna, Pml rna, Imp3 rna, Polr2d rna, Bst2 rna, Emd rna, 2010204K13Rik rna, D4Wsu53e rna, Lrrc71 rna, Rcl1 rna, Arhgap23 rna, Ahcy rna, Bhlhe40 rna, Cyb5r1 rna, Bag3 rna, Ivns1abp rna, Lphn1 rna, Ak2 rna, Spcs3 rna, Tug1 rna, Nedd8 rna, B4galt1 rna, Pitpnm2 rna, 2410001C21Rik rna, Actc1 rna, Rasal1 rna, Rnf123 rna, TDPOZ1 rna, 1300001I01Rik rna, Xrcc6bp1 rna, Rer1 rna, Cyb5b rna, Pcnp rna, Stmn1 rna, Nup62 rna, Gna11 rna, Ncapd2 rna, Dpp7 rna, Vipas39 rna, Arfgap1 rna, Cd72 rna, Mll2 rna, Klhdc2 rna, Mll3 rna, Rmnd1 rna, 2810008D09Rik rna, Wdr77 rna, Slc35c2 rna, Tlk2 rna, Pdcd6 rna, Irf3 rna, Rgl2 rna, Rrnad1 rna, Clk1 rna, BC005624 rna, Zcchc17 rna, Fermt3 rna, Dync1li1 rna, Ing4 rna, Ace rna, Mettl22 rna, Tef rna, Dnaja3 rna, Pafah1b3 rna, Pdcd11 rna, Atp2a1 rna, Sall1 rna, Ctsa rna, Atg4d rna, Rbm6 rna, Slc25a12 rna, Psmb7 rna, Dctn2 rna, Ino80 rna, Chtop rna, Fbxl3 rna, Bmi1 rna, Csnk1d rna, Arl1 rna, Clcn4-2 rna, Tuba3a rna, Oxct1 rna, Trim25 rna, Tbc1d23 rna, Pnp rna, Mbtd1 rna, Trim11 rna, Akt3 rna, Kif1c rna, Prpsap1 rna, Smap2 rna, Larp1 rna, Olfr456 rna, Supt4h1 rna, Spata2 rna, Uhrf1bp1l rna, Sae1 rna). rna immunoprecipitation, B cell, spleen, PMID 23553835